28S ribosomal subunit, mitochondrial

Organism: Homo sapiens

Subunits
28S ribosomal protein S29, mitochondrial (DAP3, UniProt P51398). Involved in mediating interferon-gamma-induced cell death.
28S ribosomal protein S10, mitochondrial (MRPS10, UniProt P82664)
28S ribosomal protein S11, mitochondrial (MRPS11, UniProt P82912)
28S ribosomal protein S12, mitochondrial (MRPS12, UniProt O15235)
28S ribosomal protein S14, mitochondrial (MRPS14, UniProt O60783)
28S ribosomal protein S15, mitochondrial (MRPS15, UniProt P82914)
28S ribosomal protein S16, mitochondrial (MRPS16, UniProt Q9Y3D3)
28S ribosomal protein S17, mitochondrial (MRPS17, UniProt Q9Y2R5)
28S ribosomal protein S18a, mitochondrial (MRPS18A, UniProt Q9NVS2)
28S ribosomal protein S18b, mitochondrial (MRPS18B, UniProt Q9Y676)
28S ribosomal protein S18c, mitochondrial (MRPS18C, UniProt Q9Y3D5)
28S ribosomal protein S2, mitochondrial (MRPS2, UniProt Q9Y399)
28S ribosomal protein S21, mitochondrial (MRPS21, UniProt P82921)
28S ribosomal protein S22, mitochondrial (MRPS22, UniProt P82650)
28S ribosomal protein S23, mitochondrial (MRPS23, UniProt Q9Y3D9)
28S ribosomal protein S24, mitochondrial (MRPS24, UniProt Q96EL2)
28S ribosomal protein S25, mitochondrial (MRPS25, UniProt P82663)
28S ribosomal protein S26, mitochondrial (MRPS26, UniProt Q9BYN8)
28S ribosomal protein S27, mitochondrial (MRPS27, UniProt Q92552)
28S ribosomal protein S28, mitochondrial (MRPS28, UniProt Q9Y2Q9)
28S ribosomal protein S30, mitochondrial (MRPS30, UniProt Q9NP92)
28S ribosomal protein S31, mitochondrial (MRPS31, UniProt Q92665)
28S ribosomal protein S33, mitochondrial (MRPS33, UniProt Q9Y291)
28S ribosomal protein S34, mitochondrial (MRPS34, UniProt P82930)
28S ribosomal protein S35, mitochondrial (MRPS35, UniProt P82673)
28S ribosomal protein S36, mitochondrial (MRPS36, UniProt P82909)
28S ribosomal protein S5, mitochondrial (MRPS5, UniProt P82675)
28S ribosomal protein S6, mitochondrial (MRPS6, UniProt P82932)
28S ribosomal protein S7, mitochondrial (MRPS7, UniProt Q9Y2R9)
28S ribosomal protein S9, mitochondrial (MRPS9, UniProt P82933)